protein associated with UVRAG as autophagy enhancer
KEGG ortholog K25948
Symbol: RUBCNL

Functional classification
  KEGG Orthology (KO) > Brite Hierarchies > Protein families: genetic information processing > Membrane trafficking
  Membrane trafficking > Autophagy > Other autophagy associated proteins > Others

Genes in model organisms
  Homo sapiens (human): RUBCNL
  Mus musculus (house mouse): Rubcnl
  Rattus norvegicus (rat): Rubcnl
  Danio rerio (zebrafish): rubcnl

Cross-references
  GO: 1901981

References
  Cheng X et al. Pacer Mediates the Function of Class III PI3K and HOPS Complexes in Autophagosome Maturation by Engaging Stx17. Mol Cell 65:1029-1043.e5 (2017) doi:10.1016/j.molcel.2017.02.010
